A mathematical model


Rules and equations
- d(V_cell)/dt = -(i_Na + i_Nab + i_NaK + i_Kr + i_Ks + i_tos + i_tof + i_K1 + i_NaCa + i_Cl_Ca + i_Clb + i_CaL + i_Cab + i_Cap + i_Stim)
- d(h)/dt = (h_infinity - h) / tau_h
- d(j)/dt = (j_infinity - j) / tau_j
- d(m)/dt = (m_infinity - m) / tau_m
- d(Xr)/dt = (Xr_infinity - Xr) / tau_Xr
- d(Xs)/dt = (Xs_infinity - Xs) / tau_Xs
- d(X_tos)/dt = (X_tos_infinity - X_tos) / tau_X_tos
- d(Y_tos)/dt = (Y_tos_infinity - Y_tos) / tau_Y_tos
- d(R_tos)/dt = (R_tos_infinity - R_tos) / tau_R_tos
- d(X_tof)/dt = (X_tof_infinity - X_tof) / tau_X_tof
- d(Y_tof)/dt = (Y_tof_infinity - Y_tof) / tau_Y_tof
- d(d)/dt = (d_infinity - d) / tau_d
- d(f)/dt = (f_infinity - f) / tau_f
- d(fCaB_SL)/dt = 1.7 * Ca_SL_ICaL_fCa_gate * (1 - fCaB_SL) - 0.0119 * fCaB_SL
- d(fCaB_jct)/dt = 1.7 * Ca_jct_ICaL_fCa_gate * (1 - fCaB_jct) - 0.0119 * fCaB_jct
- d(R_Jrel_SR)/dt = kim * RI - kiSRCa * Ca_jct_Ca_buffer * R_Jrel_SR - (koSRCa * Ca_jct_Ca_buffer^2 * R_Jrel_SR - kom * O)
- d(O)/dt = koSRCa * Ca_jct_Ca_buffer^2 * R_Jrel_SR - kom * O - (kiSRCa * Ca_jct_Ca_buffer * O - kim * I)
- d(I)/dt = kiSRCa * Ca_jct_Ca_buffer * O - kim * I - (kom * I - koSRCa * Ca_jct_Ca_buffer^2 * RI)
- d(Na_jct_buf)/dt = dNa_jct_buf
- d(Na_SL_buf)/dt = dNa_SL_buf
- d(Na_jct)/dt = (-Cm) * (i_Na_jct + 3 * i_NaCa_jct + i_Nab_jct + 3 * i_NaK_jct + i_CaL_Na_jct) / (Vol_jct * F) - J_Na_jct_SL / Vol_jct - dNa_jct_buf
- d(Na_SL)/dt = (-Cm) * (i_Na_SL + 3 * i_NaCa_SL + i_Nab_SL + 3 * i_NaK_SL + i_CaL_Na_SL) / (Vol_SL * F) + (J_Na_jct_SL - J_Na_SL_cytosol) / Vol_SL - dNa_SL_buf
- d(Nai)/dt = J_Na_SL_cytosol / Vol_cytosol
- d(Ca_Calsequestrin)/dt = dCalsequestrin
- d(Ca_SLB_SL)/dt = dCa_SLB_SL
- d(Ca_SLB_jct)/dt = dCa_SLB_jct
- d(Ca_SLHigh_SL)/dt = dCa_SLHigh_SL
- d(Ca_SLHigh_jct)/dt = dCa_SLHigh_jct
- d(Ca_SR)/dt = j_pump_SR - (j_leak_SR * Vol_cytosol / Vol_SR + j_rel_SR) - dCalsequestrin
- d(Ca_jct_Ca_buffer)/dt = (-i_Ca_jct_tot) * Cm / (Vol_jct * 2 * F) - J_Ca_jct_SL / Vol_jct + j_rel_SR * Vol_SR / Vol_jct + j_leak_SR * Vol_cytosol / Vol_jct - 1 * dCa_jct_tot_bound
- d(Ca_SL_Ca_buffer)/dt = (-i_Ca_SL_tot) * Cm / (Vol_SL * 2 * F) + (J_Ca_jct_SL - J_Ca_SL_cytosol) / Vol_SL - 1 * dCa_SL_tot_bound
- d(Cai)/dt = (-j_pump_SR) * Vol_SR / Vol_cytosol + J_Ca_SL_cytosol / Vol_cytosol - 1 * dCa_cytosol_tot_bound
- d(Ca_TroponinC)/dt = dCa_TroponinC
- d(Ca_TroponinC_Ca_Mg)/dt = dCa_TroponinC_Ca_Mg
- d(Mg_TroponinC_Ca_Mg)/dt = dMg_TroponinC_Ca_Mg
- d(Ca_Calmodulin)/dt = dCa_Calmodulin
- d(Ca_Myosin)/dt = dCa_Myosin
- d(Mg_Myosin)/dt = dMg_Myosin
- d(Ca_SRB)/dt = dCa_SRB
- d(Ca_Indo1_Cytosol)/dt = dCa_Indo1_Cytosol
- d(Ca_Indo1_SL)/dt = dCa_Indo1_SL
- d(Ca_Indo1_jct)/dt = dCa_Indo1_jct
- d(Ca_Fluo3_Cytosol)/dt = dCa_Fluo3_Cytosol
- d(Ca_Fluo3_SL)/dt = dCa_Fluo3_SL
- d(Ca_Fluo3_jct)/dt = dCa_Fluo3_jct
- i_Stim = {-stim_amplitude if time - floor(time / stim_period) * stim_period >= stim_start and time - floor(time / stim_period) * stim_period <= stim_start + stim_duration; otherwise 0}
- Cm = Cm_per_area * 2 * cell_radius / 10000 * pi * cell_length / 10000
- Vol_Cell = 3.14159 * (cell_radius / 1000)^2 * cell_length / 1000^3
- Vol_SR = 0.035 * Vol_Cell
- Vol_SL = 0.02 * Vol_Cell
- Vol_jct = 0.00051 * Vol_Cell
- Vol_cytosol = 0.65 * Vol_Cell
- Vol_mito = Vol_Cell - (Vol_SR + Vol_SL + Vol_jct + Vol_cytosol)
- E_Na_jct = R_model_parameters * T / F * ln(Nao / Na_jct)
- E_Na_SL = R_model_parameters * T / F * ln(Nao / Na_SL)
- E_Ca_jct = R_model_parameters * T / (2 * F) * ln(Cao / Ca_jct_Ca_buffer)
- E_Ca_SL = R_model_parameters * T / (2 * F) * ln(Cao / Ca_SL_Ca_buffer)
- E_K_reversal_potentials = R_model_parameters * T / F * ln(Ko / Ki)
- E_Cl = (-R_model_parameters) * T / F * ln(Clo / Cli)
- openProb = m^3 * h * j
- i_Na_jct = Fx_Na_jct * G_INa * openProb * (V_cell - E_Na_jct)
- i_Na_SL = Fx_Na_SL * G_INa * openProb * (V_cell - E_Na_SL)
- i_Na = i_Na_jct + i_Na_SL
- alpha_h = {0.135 * exp((80 + V_INa_h_gate) / (-6.8)) if V_INa_h_gate < (-40) * millivolt; otherwise 0}
- beta_h = {3.56 * exp(0.079 * V_INa_h_gate) + 310000 * exp(0.35 * V_INa_h_gate) if V_INa_h_gate < (-40) * millivolt; otherwise 1 / (0.13 * (1 + exp((V_INa_h_gate + 10.66) / (-11.1))))}
- tau_h = 1 / (alpha_h + beta_h)
- h_infinity = alpha_h / (alpha_h + beta_h)
- alpha_j = {((-127140) * exp(0.2444 * V_INa_j_gate) - 3.474e-05 * exp((-0.04391) * V_INa_j_gate)) * (V_INa_j_gate + 37.78) / 1 / (1 + exp(0.311 * (V_INa_j_gate + 79.23))) if V_INa_j_gate < (-40) * millivolt; otherwise 0}
- beta_j = {0.1212 * exp((-0.01052) * V_INa_j_gate) / (1 + exp((-0.1378) * (V_INa_j_gate + 40.14))) if V_INa_j_gate < (-40) * millivolt; otherwise 0.3 * exp((-2.535e-07) * V_INa_j_gate) / (1 + exp((-0.1) * (V_INa_j_gate + 32)))}
- tau_j = 1 / (alpha_j + beta_j)
- j_infinity = alpha_j / (alpha_j + beta_j)
- alpha_m = 0.32 * (V_INa_m_gate + 47.13) / 1 / (1 - exp((-0.1) * (V_INa_m_gate + 47.13)))
- beta_m = 0.08 * exp((-V_INa_m_gate) / 11)
- tau_m = 1 / (alpha_m + beta_m)
- m_infinity = alpha_m / (alpha_m + beta_m)
- i_Nab_jct = Fx_NaBk_jct * G_NaBk * (V_cell - E_Na_jct)
- i_Nab_SL = Fx_NaBk_SL * G_NaBk * (V_cell - E_Na_SL)
- i_Nab = i_Nab_jct + i_Nab_SL
- Q_NaK = Q10_NaK^((T - 310) / 10)
- Q_Km_Nai = Q10_Km_Nai^((T - 310) / 10)
- sigma = (exp(Nao / 67.3) - 1) / 7
- f_NaK = 1 / (1 + 0.1245 * exp((-0.1) * V_cell * F / (R_model_parameters * T)) + 0.0365 * sigma * exp((-V_cell) * F / (R_model_parameters * T)))
- i_NaK_jct = Fx_NaK_jct * Q_NaK * I_NaK_max * f_NaK / (1 + (Q_Km_Nai * Km_Nai / Na_jct)^H_NaK) * Ko / (Ko + Km_Ko)
- i_NaK_SL = Fx_NaK_SL * Q_NaK * I_NaK_max * f_NaK / (1 + (Q_Km_Nai * Km_Nai / Na_SL)^H_NaK) * Ko / (Ko + Km_Ko)
- i_NaK = i_NaK_jct + i_NaK_SL
- G_IKr = 0.03 * sqrt(Ko / 5.4)
- i_Kr = G_IKr * Xr * Rr * (V_cell - E_K_reversal_potentials)
- Xr_infinity = 1 / (1 + exp((-(50 + V_IKr_Xr_gate)) / 7.5))
- tau_Xr = 1 / (0.00138 * (V_IKr_Xr_gate + 7) / (1 - exp((-0.123) * (V_IKr_Xr_gate + 7))) + 0.00061 * (V_IKr_Xr_gate + 10) / (exp(0.145 * (V_IKr_Xr_gate + 10)) - 1))
- Rr = 1 / (1 + exp((33 + V_IKr_Rr_gate) / 22.4))
- pCa_jct = -log10(Ca_jct_Ca_buffer / 1) + 3
- pCa_SL = -log10(Ca_SL_Ca_buffer / 1) + 3
- G_Ks_jct = 0.07 * (0.057 + 0.19 / (1 + exp((pCa_jct - 7.2) / 0.6)))
- G_Ks_SL = 0.07 * (0.057 + 0.19 / (1 + exp((pCa_SL - 7.2) / 0.6)))
- E_Ks_jct = R_model_parameters * T / F * ln((Ko + pKNa * Nao) / (Ki + pKNa * Na_jct))
- E_Ks_SL = R_model_parameters * T / F * ln((Ko + pKNa * Nao) / (Ki + pKNa * Na_SL))
- E_Ks = R_model_parameters * T / F * ln((Ko + pKNa * Nao) / (Ki + pKNa * Nai))
- i_Ks_jct = Fx_Ks_jct * G_Ks_jct * Xs^2 * (V_cell - E_Ks)
- i_Ks_SL = Fx_Ks_SL * G_Ks_SL * Xs^2 * (V_cell - E_Ks)
- i_Ks = i_Ks_jct + i_Ks_SL
- Xs_infinity = 1 / (1 + exp((-(V_IKs_Xs_gate - 1.5)) / 16.7))
- tau_Xs = 1 / (7.19e-05 * (V_IKs_Xs_gate + 30) / (1 - exp((-0.148) * (V_IKs_Xs_gate + 30))) + 0.000131 * (V_IKs_Xs_gate + 30) / (exp(0.0687 * (V_IKs_Xs_gate + 30)) - 1))
- i_tos = G_tos * X_tos * (Y_tos + 0.5 * R_tos) * (V_cell - E_K_reversal_potentials)
- X_tos_infinity = 1 / (1 + exp((-(V_Itos_X_gate + 3)) / 15))
- tau_X_tos = 9 / (1 + exp((V_Itos_X_gate + 3) / 15)) + 0.5
- Y_tos_infinity = 1 / (1 + exp((V_Itos_Y_gate + 33.5) / 10))
- tau_Y_tos = 3000 / (1 + exp((V_Itos_Y_gate + 60) / 10)) + 30
- R_tos_infinity = 1 / (1 + exp((V_Itos_R_gate + 33.5) / 10))
- tau_R_tos = 2800 / (1 + exp((V_Itos_R_gate + 60) / 10)) + 220
- R_tos_other = R_tos_infinity
- i_tof = G_tof * X_tof * Y_tof * (V_cell - E_K_reversal_potentials)
- X_tof_infinity = 1 / (1 + exp((-(V_Itof_X_gate + 3)) / 15))
- tau_X_tof = 3.5 * exp(-(V_Itof_X_gate / 30)^2) + 1.5
- Y_tof_infinity = 1 / (1 + exp((V_Itof_Y_gate + 33.5) / 10))
- tau_Y_tof = 20 / (1 + exp((V_Itof_Y_gate + 33.5) / 10)) + 20
- G_K1 = 0.9 * sqrt(Ko / 5.4)
- i_K1 = G_K1 * K1_infinity * (V_cell - E_K_reversal_potentials)
- K1_infinity = alpha_K1 / (alpha_K1 + beta_K1)
- alpha_K1 = 1.02 / (1 + exp(0.2385 * (V_IK1_K1_gate - (E_K_IK1_K1_gate + 59.215))))
- beta_K1 = (0.49124 * exp(0.08032 * (V_IK1_K1_gate - E_K_IK1_K1_gate + 5.476)) + 1 * exp(0.06175 * (V_IK1_K1_gate - (E_K_IK1_K1_gate + 594.31)))) / (1 + exp((-0.5143) * (V_IK1_K1_gate - E_K_IK1_K1_gate + 4.753)))
- i_Cl_Ca = G_Cl * (V_cell - E_Cl) * (Fx_Cl_jct / (1 + Kd_ClCa / Ca_jct_Ca_buffer) + Fx_Cl_SL / (1 + Kd_ClCa / Ca_SL_Ca_buffer))
- i_Clb = G_ClBk * (V_cell - E_Cl)
- Q_CaL = Q10_CaL^((T - 310) / 10)
- temp = 0.45 * d * f * Q_CaL * V_cell * F^2 / (R_model_parameters * T)
- i_CaL_Ca_jct = temp * fCa_jct * Fx_ICaL_jct * PCa * 4 * (gamma_Cai * Ca_jct_Ca_buffer * exp(2 * V_cell * F / (R_model_parameters * T)) - gamma_Cao * Cao) / (exp(2 * V_cell * F / (R_model_parameters * T)) - 1)
- i_CaL_Na_jct = temp * fCa_jct * Fx_ICaL_jct * PNa * (gamma_Nai * Na_jct * exp(V_cell * F / (R_model_parameters * T)) - gamma_Nao * Nao) / (exp(V_cell * F / (R_model_parameters * T)) - 1)
- i_CaL_Ca_SL = temp * fCa_SL * Fx_ICaL_SL * PCa * 4 * (gamma_Cai * Ca_SL_Ca_buffer * exp(2 * V_cell * F / (R_model_parameters * T)) - gamma_Cao * Cao) / (exp(2 * V_cell * F / (R_model_parameters * T)) - 1)
- i_CaL_Na_SL = temp * fCa_SL * Fx_ICaL_SL * PNa * (gamma_Nai * Na_SL * exp(V_cell * F / (R_model_parameters * T)) - gamma_Nao * Nao) / (exp(V_cell * F / (R_model_parameters * T)) - 1)
- i_CaL_K = temp * (fCa_SL * Fx_ICaL_SL + fCa_jct * Fx_ICaL_jct) * PK * (gamma_Ki * Ki * exp(V_cell * F / (R_model_parameters * T)) - gamma_Ko * Ko) / (exp(V_cell * F / (R_model_parameters * T)) - 1)
- i_CaL = i_CaL_Ca_SL + i_CaL_Ca_jct + i_CaL_Na_SL + i_CaL_Na_jct + i_CaL_K
- d_infinity = 1 / (1 + exp((-(V_ICaL_d_gate + 14.5)) / 6))
- tau_d = 1 * d_infinity * (1 - exp((-(V_ICaL_d_gate + 14.5)) / 6)) / (0.035 * (V_ICaL_d_gate + 14.5))
- f_infinity = 1 / (1 + exp((V_ICaL_f_gate + 35.06) / 3.6)) + 0.6 / (1 + exp((50 - V_ICaL_f_gate) / 20))
- tau_f = 1 / (0.0197 * exp(-(0.0337 * (V_ICaL_f_gate + 14.5))^2) + 0.02)
- fCa_SL = 1 - fCaB_SL
- fCa_jct = 1 - fCaB_jct
- temp_jct = (exp(eta * V_cell * F / (R_model_parameters * T)) * Na_jct^HNa * Cao - exp((eta - 1) * V_cell * F / (R_model_parameters * T)) * Nao^HNa * Ca_jct_Ca_buffer) / (1 + ksat * exp((eta - 1) * V_cell * F / (R_model_parameters * T)))
- temp_SL = (exp(eta * V_cell * F / (R_model_parameters * T)) * Na_SL^HNa * Cao - exp((eta - 1) * V_cell * F / (R_model_parameters * T)) * Nao^HNa * Ca_SL_Ca_buffer) / (1 + ksat * exp((eta - 1) * V_cell * F / (R_model_parameters * T)))
- Q_NCX = Q10_NCX^((T - 310) / 10)
- Ka_SL = 1 / (1 + (Kd_act / Ca_SL_Ca_buffer)^3)
- Ka_jct = 1 / (1 + (Kd_act / Ca_jct_Ca_buffer)^3)
- i_NaCa_jct = Fx_NCX_jct * V_max_INaCa * Ka_jct * Q_NCX * temp_jct / (K_mCai * Nao^HNa * (1 + (Na_jct / K_mNai)^HNa) + K_mNao^HNa * Ca_jct_Ca_buffer * (1 + Ca_jct_Ca_buffer / K_mCai) + K_mCao * Na_jct^HNa + Na_jct^HNa * Cao + Nao^HNa * Ca_jct_Ca_buffer)
- i_NaCa_SL = Fx_NCX_SL * V_max_INaCa * Ka_SL * Q_NCX * temp_SL / (K_mCai * Nao^HNa * (1 + (Na_SL / K_mNai)^HNa) + K_mNao^HNa * Ca_SL_Ca_buffer * (1 + Ca_SL_Ca_buffer / K_mCai) + K_mCao * Na_SL^HNa + Na_SL^HNa * Cao + Nao^HNa * Ca_SL_Ca_buffer)
- i_NaCa = i_NaCa_jct + i_NaCa_SL
- V_maxAF_old = V_max_ICap * Vol_cytosol * 2 * F / Cm
- Q_SLCaP = Q10_SLCaP^((T - 310) / 10)
- i_Cap_jct = Q_SLCaP * V_maxAF * Fx_SLCaP_jct / (1 + (Km / Ca_jct_Ca_buffer)^H_ICap)
- i_Cap_SL = Q_SLCaP * V_maxAF * Fx_SLCaP_SL / (1 + (Km / Ca_SL_Ca_buffer)^H_ICap)
- i_Cap = i_Cap_jct + i_Cap_SL
- i_Cab_jct = G_CaBk * Fx_CaBk_jct * (V_cell - E_Ca_jct)
- i_Cab_SL = G_CaBk * Fx_CaBk_SL * (V_cell - E_Ca_SL)
- i_Cab = i_Cab_SL + i_Cab_jct
- kCaSR = Max_SR - (Max_SR - Min_SR) / (1 + (EC50_SR / Ca_SR)^HSR)
- koSRCa = koCa / kCaSR
- kiSRCa = kiCa * kCaSR
- RI = 1 - R_Jrel_SR - O - I
- j_rel_SR = ks * O * (Ca_SR - Ca_jct_Ca_buffer)
- j_leak_SR = KSRleak * (Ca_SR - Ca_jct_Ca_buffer)
- Q_SRCaP = Q10_SRCaP^((T - 310) / 10)
- j_pump_SR = Q_SRCaP * V_max_Jpump_SR * Vol_cytosol / Vol_SR * ((Cai / Kmf)^H_Jpump_SR - (Ca_SR / Kmr)^H_Jpump_SR) / (1 + (Cai / Kmf)^H_Jpump_SR + (Ca_SR / Kmr)^H_Jpump_SR)
- J_Na_jct_SL = (Na_jct - Na_SL) * 1.8313e-14
- J_Na_SL_cytosol = (Na_SL - Nai) * 1.6386e-12
- J_Ca_jct_SL = (Ca_jct_Ca_buffer - Ca_SL_Ca_buffer) * 8.2413e-13
- J_Ca_SL_cytosol = (Ca_SL_Ca_buffer - Cai) * 3.7243e-12
- J_Na_jct_SL_old = D_Na_jct_SL * A_jct_SL * (Na_jct - Na_SL) / x_jct_SL
- J_Na_SL_cytosol_old = D_Na_SL_cytosol * A_SL_cytosol * (Na_SL - Nai) / x_SL_cytosol
- J_Ca_jct_SL_old = D_Ca_jct_SL * A_jct_SL * (Ca_jct_Ca_buffer - Ca_SL_Ca_buffer) / x_jct_SL
- J_Ca_SL_cytosol_old = D_Ca_SL_cytosol * A_SL_cytosol * (Ca_SL_Ca_buffer - Cai) / x_SL_cytosol
- dNa_jct_buf = kon * Na_jct * (Bmax_jct - Na_jct_buf) - koff * Na_jct_buf
- dNa_SL_buf = kon * Na_SL * (Bmax_SL - Na_SL_buf) - koff * Na_SL_buf
- dCalsequestrin = kon_Calsequestrin * Ca_SR * (Bmax_Calsequestrin * Vol_cytosol / Vol_SR - Ca_Calsequestrin) - koff_Calsequestrin * Ca_Calsequestrin
- dCa_SLB_SL = kon_SL * Ca_SL_Ca_buffer * (Bmax_SLB_SL * Vol_cytosol / Vol_SL - Ca_SLB_SL) - koff_SLB * Ca_SLB_SL
- dCa_SLB_jct = kon_SL * Ca_jct_Ca_buffer * (Bmax_SLB_jct * 0.1 * Vol_cytosol / Vol_jct - Ca_SLB_jct) - koff_SLB * Ca_SLB_jct
- dCa_SLHigh_SL = kon_SL * Ca_SL_Ca_buffer * (Bmax_SLHigh_SL * Vol_cytosol / Vol_SL - Ca_SLHigh_SL) - koff_SLHigh * Ca_SLHigh_SL
- dCa_SLHigh_jct = kon_SL * Ca_jct_Ca_buffer * (Bmax_SLHigh_jct * 0.1 * Vol_cytosol / Vol_jct - Ca_SLHigh_jct) - koff_SLHigh * Ca_SLHigh_jct
- dCa_jct_tot_bound = dCa_SLB_jct + dCa_SLHigh_jct
- dCa_SL_tot_bound = dCa_SLB_SL + dCa_SLHigh_SL
- i_Ca_jct_tot = i_CaL_Ca_jct - 2 * i_NaCa_jct + i_Cab_jct + i_Cap_jct
- i_Ca_SL_tot = i_CaL_Ca_SL - 2 * i_NaCa_SL + i_Cab_SL + i_Cap_SL
- dCa_TroponinC = kon_TroponinC * Cai * (Bmax_TroponinC - Ca_TroponinC) - koff_TroponinC * Ca_TroponinC
- dCa_TroponinC_Ca_Mg = kon_TroponinC_Ca_Mg_Ca * Cai * (Bmax_TroponinC_Ca_Mg_Ca - (Ca_TroponinC_Ca_Mg + Mg_TroponinC_Ca_Mg)) - koff_TroponinC_Ca_Mg_Ca * Ca_TroponinC_Ca_Mg
- dMg_TroponinC_Ca_Mg = kon_TroponinC_Ca_Mg_Mg * Mgi * (Bmax_TroponinC_Ca_Mg_Mg - (Ca_TroponinC_Ca_Mg + Mg_TroponinC_Ca_Mg)) - koff_TroponinC_Ca_Mg_Mg * Mg_TroponinC_Ca_Mg
- dCa_Calmodulin = kon_Calmodulin * Cai * (Bmax_Calmodulin - Ca_Calmodulin) - koff_Calmodulin * Ca_Calmodulin
- dCa_Myosin = kon_Myosin_Ca * Cai * (Bmax_Myosin_Ca - (Ca_Myosin + Mg_Myosin)) - koff_Myosin_Ca * Ca_Myosin
- dMg_Myosin = kon_Myosin_Mg * Mgi * (Bmax_Myosin_Mg - (Ca_Myosin + Mg_Myosin)) - koff_Myosin_Mg * Mg_Myosin
- dCa_SRB = kon_SRB * Cai * (Bmax_SRB - Ca_SRB) - koff_SRB * Ca_SRB
- dCa_cytosol_tot_bound = dCa_TroponinC + dCa_TroponinC_Ca_Mg + dMg_TroponinC_Ca_Mg + dCa_Calmodulin + dCa_Myosin + dMg_Myosin + dCa_SRB
- Indo1Bound = Ca_Indo1_Cytosol + Ca_Indo1_jct * Vol_jct / Vol_cytosol + Ca_Indo1_SL * Vol_SL / Vol_cytosol
- Fluo3Bound = Ca_Fluo3_Cytosol + Ca_Fluo3_jct * Vol_jct / Vol_cytosol + Ca_Fluo3_SL * Vol_SL / Vol_cytosol
- dCa_Indo1_Cytosol = kon_Indo1 * (Indo1 - Indo1Bound) * Cai * (Bmax_Indo1_Cytosol - Ca_Indo1_Cytosol) - koff_Indo1 * Ca_Indo1_Cytosol
- dCa_Indo1_jct = kon_Indo1 * (Indo1 - Indo1Bound) * Ca_jct_Ca_buffer * (Bmax_Indo1_jct * Vol_cytosol / Vol_jct - Ca_Indo1_jct) - koff_Indo1 * Ca_Indo1_jct
- dCa_Indo1_SL = kon_Indo1 * (Indo1 - Indo1Bound) * Ca_SL_Ca_buffer * (Bmax_Indo1_SL * Vol_cytosol / Vol_SL - Ca_Indo1_SL) - koff_Indo1 * Ca_Indo1_SL
- dCa_Fluo3_Cytosol = kon_Fluo3 * (Fluo3 - Fluo3Bound) * Cai * (Bmax_Fluo3_Cytosol - Ca_Fluo3_Cytosol) - koff_Fluo3 * Ca_Fluo3_Cytosol
- dCa_Fluo3_jct = kon_Fluo3 * (Fluo3 - Fluo3Bound) * Ca_jct_Ca_buffer * (Bmax_Fluo3_jct * Vol_cytosol / Vol_jct - Ca_Fluo3_jct) - koff_Fluo3 * Ca_Fluo3_jct
- dCa_Fluo3_SL = kon_Fluo3 * (Fluo3 - Fluo3Bound) * Ca_SL_Ca_buffer * (Bmax_Fluo3_SL * Vol_cytosol / Vol_SL - Ca_Fluo3_SL) - koff_Fluo3 * Ca_Fluo3_SL

Parameters
V_cell (V) = -85.7197 millivolt; stim_start = 100 millisecond; stim_period = 1000 millisecond; stim_duration = 5 millisecond; stim_amplitude = 9.5 microA per microF; millivolt = 1 millivolt; Ko = 5.4 millimolar; Nao = 140 millimolar; Cao = 1.8 millimolar; Clo = 150 millimolar; Ki = 135 millimolar; Mgi = 1 millimolar
Cli = 15 millimolar; R_model_parameters (R) = 8314.3 joule per kilomole kelvin; T = 310 kelvin; F = 96486.7 coulomb per mole; Cm_per_area = 2e-06 farad per cm2; cell_length = 100 micrometre; cell_radius = 10.25 micrometre; G_INa = 16 milliS per microF; Fx_Na_jct = 0.11; Fx_Na_SL = 0.89; h = 0.98714; V_INa_h_gate (V) millivolt
time_INa_h_gate (time) millisecond; j = 0.991823; V_INa_j_gate (V) millivolt; time_INa_j_gate (time) millisecond; m = 0.00137069; V_INa_m_gate (V) millivolt; time_INa_m_gate (time) millisecond; G_NaBk = 0.000297 milliS per microF; Fx_NaBk_jct = 0.11; Fx_NaBk_SL = 0.89; Q10_NaK = 1.63; H_NaK = 4
Q10_Km_Nai = 1.49; Km_Nai = 11 millimolar; Km_Ko = 1.5 millimolar; I_NaK_max = 1.91 microA per microF; Fx_NaK_jct = 0.11; Fx_NaK_SL = 0.89; Xr = 0.00847155; V_IKr_Xr_gate (V) millivolt; time_IKr_Xr_gate (time) millisecond; V_IKr_Rr_gate (V) millivolt; Fx_Ks_jct = 0.11; Fx_Ks_SL = 0.89
pKNa = 0.01833; Xs = 0.00687399; V_IKs_Xs_gate (V) millivolt; time_IKs_Xs_gate (time) millisecond; G_tos = 0.06 milliS per microF; X_tos = 0.00401127; V_Itos_X_gate (V) millivolt; time_Itos_X_gate (time) millisecond; Y_tos = 0.29352; V_Itos_Y_gate (V) millivolt; time_Itos_Y_gate (time) millisecond; R_tos = 0.383431
V_Itos_R_gate (V) millivolt; time_Itos_R_gate (time) millisecond; G_tof = 0.02 milliS per microF; X_tof = 0.00401121; V_Itof_X_gate (V) millivolt; time_Itof_X_gate (time) millisecond; Y_tof = 0.994631; V_Itof_Y_gate (V) millivolt; time_Itof_Y_gate (time) millisecond; E_K_IK1_K1_gate (E_K) millivolt; V_IK1_K1_gate (V) millivolt; G_Cl = 0.109625 milliS per microF
Kd_ClCa = 0.1 millimolar; Fx_Cl_jct = 0.11; Fx_Cl_SL = 0.89; G_ClBk = 0.009 milliS per microF; PCa = 0.00054 litre per farad millisecond; PNa = 1.5e-08 litre per farad millisecond; PK = 2.7e-07 litre per farad millisecond; Fx_ICaL_jct = 0.9; Fx_ICaL_SL = 0.1; gamma_Cai = 0.341; gamma_Cao = 0.341; gamma_Nai = 0.75
gamma_Nao = 0.75; gamma_Ki = 0.75; gamma_Ko = 0.75; Q10_CaL = 1.8; d = 6.99753e-06; V_ICaL_d_gate (V) millivolt; time_ICaL_d_gate (time) millisecond; f = 1.00068; V_ICaL_f_gate (V) millivolt; time_ICaL_f_gate (time) millisecond; fCaB_SL = 0.0153529; fCaB_jct = 0.0246092
Ca_SL_ICaL_fCa_gate (Ca_SL) millimolar; Ca_jct_ICaL_fCa_gate (Ca_jct) millimolar; time_ICaL_fCa_gate (time) millisecond; V_max_INaCa (V_max) = 9 microA per microF; Fx_NCX_jct = 0.11; Fx_NCX_SL = 0.89; Q10_NCX = 1.57; K_mNai = 12.29 millimolar; K_mCao = 1.3 millimolar; K_mNao = 87.5 millimolar; K_mCai = 0.00359 millimolar; Kd_act = 0.000256 millimolar
ksat = 0.27; eta = 0.35; HNa = 3; V_max_ICap (V_max) = 2.2e-06 millimolar per millisecond; Fx_SLCaP_jct = 0.11; Fx_SLCaP_SL = 0.89; Q10_SLCaP = 2.35; Km = 0.0005 millimolar; H_ICap (H) = 1.6; V_maxAF = 0.0673 microA per microF; G_CaBk = 0.0002513 milliS per microF; Fx_CaBk_jct = 0.11
Fx_CaBk_SL = 0.89; Max_SR = 15; Min_SR = 1; EC50_SR = 0.45 millimolar; R_Jrel_SR (R) = 0.884674; I = 9.272e-08; O = 7.11264e-07; ks = 25 per millisecond; koCa = 10 per millimolar2 per millisecond; kom = 0.06 per millisecond; kiCa = 0.5 per millimolar per millisecond; kim = 0.005 per millisecond
HSR = 2.5; KSRleak = 5.348e-06 per millisecond; V_max_Jpump_SR (V_max) = 0.000286 millimolar per millisecond; Q10_SRCaP = 2.6; Kmf = 0.000246 millimolar; Kmr = 1.7 millimolar; H_Jpump_SR (H) = 1.787; D_Ca_jct_SL = 1.64e-06 dm2 per second; D_Ca_SL_cytosol = 1.22e-06 dm2 per second; D_Na_jct_SL = 1.09e-05 dm2 per second; D_Na_SL_cytosol = 1.79e-05 dm2 per second; x_jct_SL = 0.5 micrometre
x_SL_cytosol = 0.45 micrometre; A_jct_SL = 3.01e-06 cm2; A_SL_cytosol = 0.00013 cm2; Na_SL = 8.87408 millimolar; Na_jct = 8.87282 millimolar; Na_SL_buf = 0.776121 millimolar; Na_jct_buf = 3.55706 millimolar; Nai = 8.87446 millimolar; Bmax_SL = 1.65 millimolar; Bmax_jct = 7.561 millimolar; kon = 0.0001 per millimolar per millisecond; koff = 0.001 per millisecond
Ca_SR = 0.545611 millimolar; Ca_SL_Ca_buffer (Ca_SL) = 0.000106396 millimolar; Ca_jct_Ca_buffer (Ca_jct) = 0.000174843 millimolar; Cai = 8.735e-05 millimolar; Ca_SLB_SL = 0.00986863 millimolar; Ca_SLB_jct = 0.0077808 millimolar; Ca_SLHigh_SL = 0.114439 millimolar; Ca_SLHigh_jct = 0.0775039 millimolar; Ca_Calsequestrin = 1.1865 millimolar; Bmax_SLB_SL = 0.0374 millimolar; Bmax_SLB_jct = 0.0046 millimolar; Bmax_SLHigh_SL = 0.0134 millimolar
Bmax_SLHigh_jct = 0.00165 millimolar; Bmax_Calsequestrin = 0.14 millimolar; kon_SL = 100 per millimolar per millisecond; kon_Calsequestrin = 100 per millimolar per millisecond; koff_SLB = 1.3 per millisecond; koff_SLHigh = 0.03 per millisecond; koff_Calsequestrin = 65 per millisecond; Ca_TroponinC = 0.00896374 millimolar; Ca_TroponinC_Ca_Mg = 0.117995 millimolar; Mg_TroponinC_Ca_Mg = 0.0103377 millimolar; Ca_Calmodulin = 0.000295961 millimolar; Ca_Myosin = 0.00198467 millimolar
Mg_Myosin = 0.137498 millimolar; Ca_SRB = 0.00217711 millimolar; Bmax_TroponinC = 0.07 millimolar; Bmax_TroponinC_Ca_Mg_Ca = 0.14 millimolar; Bmax_TroponinC_Ca_Mg_Mg = 0.14 millimolar; Bmax_Calmodulin = 0.024 millimolar; Bmax_Myosin_Ca = 0.14 millimolar; Bmax_Myosin_Mg = 0.14 millimolar; Bmax_SRB = 0.0171 millimolar; kon_TroponinC = 32.7 per millimolar per millisecond; kon_TroponinC_Ca_Mg_Ca = 2.37 per millimolar per millisecond; kon_TroponinC_Ca_Mg_Mg = 0.003 per millimolar per millisecond
kon_Calmodulin = 34 per millimolar per millisecond; kon_Myosin_Ca = 13.8 per millimolar per millisecond; kon_Myosin_Mg = 0.0157 per millimolar per millisecond; kon_SRB = 100 per millimolar per millisecond; koff_TroponinC = 0.0196 per millisecond; koff_TroponinC_Ca_Mg_Ca = 3.2e-05 per millisecond; koff_TroponinC_Ca_Mg_Mg = 0.00333 per millisecond; koff_Calmodulin = 0.238 per millisecond; koff_Myosin_Ca = 0.00046 per millisecond; koff_Myosin_Mg = 5.7e-05 per millisecond; koff_SRB = 0.06 per millisecond; Indo1 = 0 millimolar
Fluo3 = 0 millimolar; Ca_Indo1_Cytosol = 0 millimolar; Ca_Indo1_SL = 0 millimolar; Ca_Indo1_jct = 0 millimolar; Ca_Fluo3_Cytosol = 0 millimolar; Ca_Fluo3_SL = 0 millimolar; Ca_Fluo3_jct = 0 millimolar; Bmax_Indo1_Cytosol = 0.025 millimolar; Bmax_Indo1_SL = 0.00077 millimolar; Bmax_Indo1_jct = 2e-05 millimolar; Bmax_Fluo3_Cytosol = 0.025 millimolar; Bmax_Fluo3_SL = 0.00077 millimolar
Bmax_Fluo3_jct = 2e-05 millimolar; kon_Indo1 = 100 per millimolar2 per millisecond; kon_Fluo3 = 100 per millimolar2 per millisecond; koff_Indo1 = 0.06 per millisecond; koff_Fluo3 = 0.11 per millisecond

This is Shannon2004_VentricularMyocyte (BioModels MODEL7914464799).

Publication: PMID 15347581

This a model from the article:
A mathematical treatment of integrated Ca dynamics within the ventricular myocyte.
Shannon TR, Wang F, Puglisi J, Weber C, Bers DM. Biophys J. 15347581 , doi: 10.1529/biophysj.104.047449
Abstract:
We have developed a detailed mathematical model for Ca2+ handling and ionic currents in the rabbit ventricular myocyte. The objective was to develop a model that: 1), accurately reflects Ca-dependent Ca release; 2), uses realistic parameters, particularly those that concern Ca transport from the cytosol; 3), comes to steady state; 4), simulates basic excitation-contraction coupling phenomena; and 5), runs on a normal desktop computer. The model includes the following novel features: 1), the addition of a subsarcolemmal compartment to the other two commonly formulated cytosolic compartments (junctional and bulk) because ion channels in the membrane sense ion concentrations that differ from bulk; 2), the use of realistic cytosolic Ca buffering parameters; 3), a reversible sarcoplasmic reticulum (SR) Ca pump; 4), a scheme for Na-Ca exchange transport that is [Na]i dependent and allosterically regulated by [Ca]i; and 5), a practical model of SR Ca release including both inactivation/adaptation and SR Ca load dependence. The data describe normal electrical activity and Ca handling characteristics of the cardiac myocyte and the SR Ca load dependence of these processes. The model includes a realistic balance of Ca removal mechanisms (e.g., SR Ca pump versus Na-Ca exchange), and the phenomena of rest decay and frequency-dependent inotropy. A particular emphasis is placed upon reproducing the nonlinear dependence of gain and fractional SR Ca release upon SR Ca load. We conclude that this model is more robust than many previously existing models and reproduces many experimental results using parameters based largely on experimental measurements in myocytes.
This model was taken from the CellML repository and automatically converted to SBML.
The original model was: shannon, wang, puglisi, weber, bers, 2004, version04
The original CellML model was created by:
Fink, Martin,
Oxford University